Aminosugar Metabolism in Saccharomyces cerevisiae S288C
Subsystem of iND750, a genome-scale metabolic model of Saccharomyces cerevisiae S288C. It holds 1 reaction and 2 genes.

reaction | equation | compartment | EC | gene rule | PMID
Chitin deacetylase | Chitin monomer + H2O -> Acetate + Chitosan + H+ | cytosol | - | CDA2 [YLR308W] or CDA1 [YLR307W] | -